Neocarzinostatin biosynthetic gene cluster (DoBISCUIT) (part 2 of 3)

Organism: Streptomyces carzinostaticus; strain ATCC 15944

- ncsR6 (Ncarz_00280, AY117439 48237-49301, +): putative transcriptional regulator. 4.1 transcriptional regulator
  PMID 15797213: The neocarzinostatin biosynthetic gene cluster from Streptomyces carzinostaticus ATCC 15944 involving two iterative type I polyketide synthases. (Chem Biol. , 2005) Curator's comment: Neocarzinostatin生合成遺伝子クラスターの報告。 ncsR6: StrR-like transcriptional regulator このORFについて機能解析されていない。 Related Reference ACC Q8GME5 NITE C1027_00480 PmId PMID 19159491: Role of sgcR3 in positive regulation of enediyne antibiotic C-1027 production of Streptomyces globisporus C-1027. (BMC Microbiol. , 2009) PMID 20551990: Manipulation of pathway regulation in Streptomyces globisporus for overproduction of the enediyne antitumor antibiotic C-1027. (J Antibiot (Tokyo). , 2010) PMID 21250756: Improvement of the enediyne antitumor antibiotic C-1027 production by manipulating its biosynthetic pathway regulation in Streptomyces globisporus. (J Nat Prod. , 2011) Curator's comment: Streptomyces globisporus Putative regulatory protein [PMID:19159491] C-1027の生合成遺伝子SgcR1。 制御遺伝子として同定されたSgcR1,R2,R3のSgcR3に関しての機能解析。 cross-complementation studyにて、SgcR3がプロモーター領域に直接結合することでsgcR1R2の転写を活性化することを示した。 [PMID:20551990] SgcR1,SgcR2の機能解析論文。 SgcR1過剰発現株はsgcR1,sgcR2,sgcR3の過剰発現株よりも力価の改善でより効果的であったことから、SgcR1による一つ、あるいは多数の遺伝子の制御がC-1027の生産のボトルネックになっていると予想している。 sgcR1の過剰発現株では、enedyne生合成メカニズムの早期段階でheptaeneの生産を活性化した。また、sgcR2,sgcR3の過剰発現株で産生したheptaeneの力価はWTより高かったことから、SgcR1,SgcR2,SgcR3はpositiveなregulatorであると同定した。 [PMID:21250756] C-1027 regulation proteinsの解析 sgcR欠損株においてsgcR1の過剰発現させると、C-1027産生は約7倍に上がったことをみている。
- ncsR5 (Ncarz_00290, AY117439 49345-50139, +): putative AraC family transcriptional regulator. 4.1 transcriptional regulator
  PMID 15797213: The neocarzinostatin biosynthetic gene cluster from Streptomyces carzinostaticus ATCC 15944 involving two iterative type I polyketide synthases. (Chem Biol. , 2005) Curator's comment: Neocarzinostatin生合成遺伝子クラスターの報告。 ncsR5: AraC family, transcriptional regulator このORFについて機能解析されていない。 Related Reference ACC Q8GME4 NITE C1027_00490 PmId PMID 19159491: Role of sgcR3 in positive regulation of enediyne antibiotic C-1027 production of Streptomyces globisporus C-1027. (BMC Microbiol. , 2009) PMID 20551990: Manipulation of pathway regulation in Streptomyces globisporus for overproduction of the enediyne antitumor antibiotic C-1027. (J Antibiot (Tokyo). , 2010) Curator's comment: Streptomyces globisporus Putative regulatory protein [PMID:19159491] C-1027の生合成遺伝子SgcR2。 制御遺伝子として同定されたSgcR1,R2,R3のSgcR3に関しての機能解析論文。 sgcR3過剰発現株はC-1027の産生能が上がり、sgcR3欠損株はC-1027が産生されなかった。 また、sgcR3欠損株の転写解析ではsgcA1やsgcC4のような生合成構造遺伝子だけでなく、制御遺伝子sgcR1,sgcR2の転写量も減少した。cross-complementation studyにて、sgcR3がsgcR1R2のプロモーター領域に直接結合することでsgcR1とsgcR2の転写を活性化した。 [PMID:20551990] SgcR1,SgcR2の機能解析論文。 sgcR1,sgcR2,sgcR3の過剰発現株を各作製し、これらの株におけるC-1027とheptaene産生の変化および生物活性を見ている。 C-1027の生産にpositive activatorとして機能していることが示された。
- ncsE7 (Ncarz_00300, AY117439 51551-50199, -): putative cytochrome P450. 3.3 modification reduction
  PMID 15797213: The neocarzinostatin biosynthetic gene cluster from Streptomyces carzinostaticus ATCC 15944 involving two iterative type I polyketide synthases. (Chem Biol. , 2005) Curator's comment: Neocarzinostatin生合成遺伝子クラスターの報告。 ncsE7: P-450 hydroxylase ncsE-ncsE11とncsF1-ncsF2が、NCS enediyne core biosynthesisに関与するとしている。 このORFについて機能解析されていない。 Related Reference ACC C9K1X7 PmId Curator's comment: Streptomyces melanosporofaciens MI614-43F2 P450 Cyclooctatin biosynthetic gene cotB3, cotB4がcytochromes P450としている。 cyclooctat-9-en-7-ol ↓(cotB3) cyclooctat-9-en-5,7-diol ↓(cotB4) cyclooctatin の反応経路を提案。 中間体Cyclooctat-9-en-7-ol、Cyclooctat-9-en-5,7-diolを精製し確認している。酵素学的な解析はしていない。 CotB4は最終産物cyclooctatinを産生するためにC-18でcyclooctat-9-en-7-olのhydroxylationを触媒すると示唆した。 ACC P15129 PmId PMID 2229008: ( , ) Curator's comment: Rat Cytochrome P450 4B1_cyp4b1 ラット肺由来のP450を精製ならびに活性を確認。
- ncsE6 (Ncarz_00310, AY117439 52096-51548, -): putative flavin reductase. 3.3 modification reduction
  PMID 15797213: The neocarzinostatin biosynthetic gene cluster from Streptomyces carzinostaticus ATCC 15944 involving two iterative type I polyketide synthases. (Chem Biol. , 2005) Curator's comment: Neocarzinostatin生合成遺伝子クラスターの報告。 ncsE6: Flavin-dependent oxidoreductase ncsE-ncsE11とncsF1-ncsF2が、NCS enediyne core biosynthesisに関与するとしている。 このORFについて機能解析されていない。 Related Reference ACC Q8GME2 NITE C1027_00510 PmId PMID 19817865: Characterization of SgcE6, the flavin reductase component supporting FAD-dependent halogenation and hydroxylation in the biosynthesis of the enediyne antitumor antibiotic C-1027. (FEMS Microbiol Lett. , 2009) Curator's comment: Streptomyces globisporus Oxidoreductase C-1027生合成遺伝子 SgcE6の機能解析 Sequence alignmentは、SgcE6がClass I flavin reductasesのHpaC-like subfamilyであることを示した。 SgcE6 は基質として唯一NADHとFADを認識した。FAD and NADH substratesに対するカイネティクス解析は、 flavin reductase enzymesのタイプのKm valuesを示した。 SgcE6は、flavin-dependent halogenase SgcC3 and monooxygenase SgcCへreduced flavinを提供することができるflavin reductaseだとしている。
- ncsE10 (Ncarz_00320, AY117439 52554-52093, -): putative thioesterase. TEBC family enediyne core; 1.4 Other
  PMID 15797213: The neocarzinostatin biosynthetic gene cluster from Streptomyces carzinostaticus ATCC 15944 involving two iterative type I polyketide synthases. (Chem Biol. , 2005) PMID 12536216: A genomics-guided approach for discovering and expressing cryptic metabolic pathways. (Nat Biotechnol. , 2003) PMID 18223152: A phosphopantetheinylating polyketide synthase producing a linear polyene to initiate enediyne antitumor antibiotic biosynthesis. (Proc Natl Acad Sci U S A. , 2008) Curator's comment: Neocarzinostatin(NCS)生合成遺伝子クラスターの報告。 ncsE10: Thioesterase ncsE to ncsE11 and ncsF1 to ncsF2が、NCS enediyne core biosynthesisに関与するとしている。 table 1 ではSgcE10 (AAL06692)に相同性があるとしている。 Q8GME8_STRGL Regulatory protein-like protein enediyne antitumor antibiotic C-1027生合成遺伝子。 これとは81% identitiesで相同性よいが、機能解析されていない。 [PMID:12536216] warhead cassette(UNBL-UNBV-UNBU-PKSE-TEBC)はactinomyceteにおいて全てのenediyne生合成遺伝子座で保存されているが、機能は未知のままである。enediyne warheadのformation, stabilization, or transport に関与しているのではないかと推測している。 TEBCはPseudomonas sp. strain CBS-3の4-hydroxybenzoyl-CoA thioesterase と似ており、polyketide chain release, cyclizationあるいは両方に関与していると推測している。 このclusterでもwarhead cassetteはNcarz_00320-Ncarz_00360で保存されている。 [PMID:18223152] C-1027生合成遺伝子SgcE geneの機能解析 sgcEとsgcE10, ncsEとncsE10を共発現して検出される黄色色素は、1,3,5,7,9,11,13-pentadecaheptaeneと同定された。放射同位体を用いこの生合成経路を推定している。 ncsE10の機能解析はしていない。 Related Reference ACC Q8KNG2 NITE Calm_00350 PmId PMID 19357082: Structure and catalytic mechanism of the thioesterase CalE7 in enediyne b
- ncsE (Ncarz_00330, AY117439 58477-52544, -): polyketide synthase. iterative enediyne core; 1.1 PKS
  modules and substrates: A1 acetyl-CoA; malonyl-CoA
  domain order (lower case is inactive): KS - AT - ACP - KR - DH - PPT
  PMID 15797213: The neocarzinostatin biosynthetic gene cluster from Streptomyces carzinostaticus ATCC 15944 involving two iterative type I polyketide synthases. (Chem Biol. , 2005) PMID 12536216: A genomics-guided approach for discovering and expressing cryptic metabolic pathways. (Nat Biotechnol. , 2003) PMID 18223152: A phosphopantetheinylating polyketide synthase producing a linear polyene to initiate enediyne antitumor antibiotic biosynthesis. (Proc Natl Acad Sci U S A. , 2008) PMID 25019332: Enediyne polyketide synthases stereoselectively reduce the beta-ketoacyl intermediates to beta-D-hydroxyacyl intermediates in enediyne core biosynthesis. (Org Lett. , 2014) Curator's comment: [PMID:15797213] Neocarzinostatin生合成遺伝子クラスターの報告 ncsE: Type I PKS: KS, AT, (ACP), DH, KR, TD *TD:terminal domain(possibly containing a phosphopantetheinyl transferase) --- [PMID:12536216] warhead cassette(UNBL-UNBV-UNBU-PKSE-TEBC)はactinomyceteにおいて全てのenediyne生合成遺伝子座で保存されているが、機能は未知のままである。enediyne warheadのformation, stabilization, or transport に関与しているのではないかと推測している。 このclusterでもwarhead cassetteはNcarz_00320-Ncarz_00360で保存されている。 --- [PMID:18223152] Streptomyces globisporusのC-1027生合成遺伝子SgcE geneの機能解析 Ecoでrecombinant SgcEを発現。 S974のセリンに4'-PP cofactorが付着し、340massがシフトすることを確認。C211A, S659A, S860Aでは同様のシフトが見られたが、他のmutantはシフトを観察できなかった。同様の実験をNcsEでも行い、同じ結果を得た。したがって、SgcEとNcsEはACPを含んだPKSであり、 C末端ドメインのPPTase (phosphopantetheinyl transferase)の存在も示唆された。 in vitroで4'-PP cofactorの取り込みをモニタリングしたところ、SgcE と NcsE はACP-dependentであり
- ncsE5 unbU (Ncarz_00340, AY117439 59568-58474, -): hypothetical protein. enediyne core; 5.3 uncharacterized protein (biosynthesis involved)
  PMID 15797213: The neocarzinostatin biosynthetic gene cluster from Streptomyces carzinostaticus ATCC 15944 involving two iterative type I polyketide synthases. (Chem Biol. , 2005) PMID 12536216: A genomics-guided approach for discovering and expressing cryptic metabolic pathways. (Nat Biotechnol. , 2003) Curator's comment: Neocarzinostatin(NCS)生合成遺伝子クラスターの報告。 ncsE5: unknown protein ncsE-ncsE11とncsF1-ncsF2が、NCS enediyne core biosynthesisに関与するとしている。 このORFについて機能解析されていない。 [PMID:12536216] warhead cassette(UNBL-UNBV-UNBU-PKSE-TEBC)はactinomyceteにおいて全てのenediyne生合成遺伝子座で保存されているが、機能は未知のままである。enediyne warheadのformation, stabilization, or transport に関与しているのではないかと推測している。 UNBUは、7 or 8のmembrane-spanning alpha helicesを持つ内在性膜蛋白質だと推定している。 このclusterでもwarhead cassetteはNcarz_00320-Ncarz_00360で保存されている。
- ncsE4 unbV (Ncarz_00350, AY117439 61475-59565, -): hypothetical protein. enediyne core; 5.3 uncharacterized protein (biosynthesis involved)
  PMID 15797213: The neocarzinostatin biosynthetic gene cluster from Streptomyces carzinostaticus ATCC 15944 involving two iterative type I polyketide synthases. (Chem Biol. , 2005) PMID 12536216: A genomics-guided approach for discovering and expressing cryptic metabolic pathways. (Nat Biotechnol. , 2003) Curator's comment: Neocarzinostatin(NCS)生合成遺伝子クラスターの報告。 ncsE4: unknown protein ncsE-ncsE11とncsF1-ncsF2が、NCS enediyne core biosynthesisに関与するとしている。 このORFについて機能解析されていない。 [PMID:12536216] warhead cassette(UNBL-UNBV-UNBU-PKSE-TEBC)はactinomyceteにおいて全てのenediyne生合成遺伝子座で保存されているが、機能は未知のままである。enediyne warheadのformation, stabilization, or transport に関与しているのではないかと推測している。 UNBVの構造解析は、N末端シグナル配列と共にsecreted proteinを持っていた。 このclusterでもwarhead cassetteはNcarz_00320-Ncarz_00360で保存されている。 Related Reference ACC Q84HJ0 NITE Dynm_00160 PmId PMID 18328078: The biosynthetic genes encoding for the production of the dynemicin enediyne core in Micromonospora chersina ATCC53710. (FEMS Microbiol Lett. , 2008) Curator's comment: Micromonospora chersina_dynU14 DynU14 dynemicin生合成遺伝子 dynU14欠損株を作製し、培養液中の産物をHPLCにて検出。dynU14欠損株はdynemicin Aが検出出来なかったことから、dynU14はdynemicin Aに必須であるとしている。 dynU15, dynU14, dynT3, dynE8, dynE7は、minimal enediyne cassetteとして知られている遺伝子と推定している。dynU15, dynU14, dynT3はconserved unknown proteinsだと記述あり。
- ncsE3 unbL (Ncarz_00360, AY117439 62458-61472, -): hypothetical protein. enediyne core; 5.3 uncharacterized protein (biosynthesis involved)
  PMID 15797213: The neocarzinostatin biosynthetic gene cluster from Streptomyces carzinostaticus ATCC 15944 involving two iterative type I polyketide synthases. (Chem Biol. , 2005) PMID 12536216: A genomics-guided approach for discovering and expressing cryptic metabolic pathways. (Nat Biotechnol. , 2003) Curator's comment: [PMID:15797213] Neocarzinostatin(NCS)生合成遺伝子クラスターの報告。 ncsE3: unknown protein ncsE-ncsE11とncsF1-ncsF2が、NCS enediyne core biosynthesisに関与するとしている。 このORFについて機能解析されていない。 [PMID:12536216] warhead cassette(UNBL-UNBV-UNBU-PKSE-TEBC)はactinomyceteにおいて全てのenediyne生合成遺伝子座で保存されているが、機能は未知のままである。enediyne warheadのformation, stabilization, or transport に関与しているのではないかと推測している。 このclusterでもwarhead cassetteはNcarz_00320-Ncarz_00360で保存されている。 Related Reference ACC Q84HJ1 NITE Dynm_00150 PmId PMID 18328078: The biosynthetic genes encoding for the production of the dynemicin enediyne core in Micromonospora chersina ATCC53710. (FEMS Microbiol Lett. , 2008) Curator's comment: Micromonospora chersina_dynU15 DynU15 dynemicin生合成遺伝子クラスターの報告 dynE8, orf8, dynU15, dynU14 and orf23の欠損株を作製し、培養液中の産物をHPLCにて検出。orf8はdynemicin Aが検出出来たが、dynE8, dynU15, dynU14,orf23の欠損株はdynemicin Aが検出出来なかった。ただし、orf23の欠損株はdynemicin Aの新規化合物が検出された。dynE8, dynU15, dynU14 はdynemicin Aに必須であることを示した。 dynU15, dynU14, dynT3, dynE8, dynE7は、minimal enediyne cassetteとして知られている遺伝子。 DynU15, dynU14, dynT3はconserved unknown proteins。
- ncsE2 (Ncarz_00370, AY117439 63522-62542, -): hypothetical protein. 5.4 hypothetical protein
  PMID 15797213: The neocarzinostatin biosynthetic gene cluster from Streptomyces carzinostaticus ATCC 15944 involving two iterative type I polyketide synthases. (Chem Biol. , 2005) Curator's comment: Neocarzinostatin(NCS)生合成遺伝子クラスターの報告。 ncsE2: unknown protein ncsE-ncsE11とncsF1-ncsF2が、NCS enediyne core biosynthesisに関与するとしている。 このORFについて機能解析されていない。 Related Reference ACC Q83U65 NITE Ncarz_00360 PmId PMID 15797213: The neocarzinostatin biosynthetic gene cluster from Streptomyces carzinostaticus ATCC 15944 involving two iterative type I polyketide synthases. (Chem Biol. , 2005) PMID 12536216: A genomics-guided approach for discovering and expressing cryptic metabolic pathways. (Nat Biotechnol. , 2003) Curator's comment: Streptomyces carzinostaticus subsp. neocarzinostaticus Putative uncharacterized protein UnbL_unbL DoBISCUIT:hypothetical protein_ncsE3(unbL) [PMID:15797213] Neocarzinostatin(NCS)生合成遺伝子クラスターの報告。 ncsE3: unknown protein ncsE-ncsE11とncsF1-ncsF2が、NCS enediyne core biosynthesisに関与するとしている。 このORFについて機能解析されていない。 [PMID:12536216] warhead cassette(UNBL-UNBV-UNBU-PKSE-TEBC)はactinomyceteにおいて全てのenediyne生合成遺伝子座で保存されているが、機能は未知のままである。enediyne warheadのformation, stabilization, or transport に関与しているのではないかと推測している。 このclusterでもwarhead cassetteはNcarz_00320-Ncarz_00360で保存されている。 ACC Q84HJ1 NITE Dynm_00150 PmId PMID 18328078: The biosynthetic genes encoding for the production of the dynemicin enediyne core in Micromonospora chersina ATCC53710. (FEMS Microbiol Lett. , 2008) Curator's comment: Mi
- ncsE1 (Ncarz_00380, AY117439 64068-63625, -): putative HxlR family transcriptional regulator. 4.1 transcriptional regulator
  PMID 15797213: The neocarzinostatin biosynthetic gene cluster from Streptomyces carzinostaticus ATCC 15944 involving two iterative type I polyketide synthases. (Chem Biol. , 2005) Curator's comment: Neocarzinostatin生合成遺伝子クラスターの報告。 ncsE1: transcription regulator ncsE-ncsE11とncsF1-ncsF2が、NCS enediyne core biosynthesisに関与するとしている。 このORFについて機能解析されていない。 Related Reference ACC Q8GMD6 NITE C1027_00570 PmId PMID 21250756: Improvement of the enediyne antitumor antibiotic C-1027 production by manipulating its biosynthetic pathway regulation in Streptomyces globisporus. (J Nat Prod. , 2011) Curator's comment: Streptomyces globisporus Putative uncharacterized protein [PMID:21250756] SgcR, SgcEの機能解析 putative DNA-binding proteinsと推定されるsgcE1,sgcRの不活性化株作製、sgcE1はC-1027の生合成に影響を与えなかったがsgcR不活性化株はC- 1027とheptaeneのtitersが著しく増加した。S.globisporus wild-typeとsgcRの不活性化株間でassayに変化は見られないことから、SgcE1はC-1027 biosynthesisに必須ではないことを示した。enediyne core biosynthesis geneだけでなくregulatory geneでもないことを示した。sgcE1の機能は明らかになっていない。 ACC P42406 PmId PMID 10572115: Bacillus subtilis yckG and yckF encode two key enzymes of the ribulose monophosphate pathway used by methylotrophs, and yckH is required for their expression. (J Bacteriol. , 1999) PMID 15978081: HxlR, a member of the DUF24 protein family, is a DNA-binding protein that acts as a positive regulator of the formaldehyde-inducible hxlAB operon in Bacillus subtilis. (Mol Microbiol. , 2005) Curator's comment: Bacillus subtilis HTH-type transcriptional activator HxlR _hxlR BSU0
- Ncarz_00390 (AY117439 64364-65566, +): putative transposase. 5.1 general function
  PMID 15797213: The neocarzinostatin biosynthetic gene cluster from Streptomyces carzinostaticus ATCC 15944 involving two iterative type I polyketide synthases. (Chem Biol. , 2005) Curator's comment: Neocarzinostatin生合成遺伝子クラスターの報告。 orf49: Transposase このORFについて機能解析されていない。 Family/Domain FD IPR010095, IPR001959 Curator's comment: [IPR010095] Transposase, IS605 OrfB, C-terminal (Domain) [IPR001959] Transposase, probable, IS891/IS1136/IS1341 (Domain)
- ncsR7 (Ncarz_00400, AY117439 66860-65682, -): putative transcriptional regulator. 4.1 transcriptional regulator
  PMID 15797213: The neocarzinostatin biosynthetic gene cluster from Streptomyces carzinostaticus ATCC 15944 involving two iterative type I polyketide synthases. (Chem Biol. , 2005) Curator's comment: Neocarzinostatin生合成遺伝子クラスターの報告。 ncsR7: SgcR3 like transcriptional regulator このORFについて機能解析されていない。 Related Reference ACC Q8GMD3 NITE C1027_00600 PmId PMID 19159491: Role of sgcR3 in positive regulation of enediyne antibiotic C-1027 production of Streptomyces globisporus C-1027. (BMC Microbiol. , 2009) Curator's comment: Streptomyces globisporus TylR regulatory protein-like protein C-1027の生合成遺伝子SgcR3。 制御遺伝子として同定されたSgcR1,R2,R3のSgcR3に関しての機能解析論文。 sgcR3過剰発現株はC-1027の産生能が上がり、sgcR3欠損株はC-1027が産生されなかった。 また、sgcR3欠損株の転写解析ではsgcA1やsgcC4のような生合成構造遺伝子だけでなく、制御遺伝子sgcR1,sgcR2の転写量も減少した。cross-complementation studyにて、sgcR3がsgcR1R2のプロモーター領域に直接結合することでsgcR1とsgcR2の転写を活性化した。
- ncsR3 (Ncarz_00410, AY117439 67166-67786, +): putative TetR family transcriptional regulator. 4.1 transcriptional regulator
  PMID 15797213: The neocarzinostatin biosynthetic gene cluster from Streptomyces carzinostaticus ATCC 15944 involving two iterative type I polyketide synthases. (Chem Biol. , 2005) Curator's comment: Neocarzinostatin生合成遺伝子クラスターの報告。 ncsR3: γ-Butyrolactone receptor protein このORFについて機能解析されていない。 Related Reference ACC Q56153 NITE Jado_00040 PmId PMID 7592375: Regulation of jadomycin B production in Streptomyces venezuelae ISP5230: involvement of a repressor gene, jadR2. (J Bacteriol. , 1995) PMID 20562102: "Pseudo" gamma-butyrolactone receptors respond to antibiotic signals to coordinate antibiotic biosynthesis. (J Biol Chem. , 2010) PMID 23832247: JadR and jadR2 act synergistically to repress jadomycin biosynthesis. (Sci China Life Sci. , 2013) Curator's comment: BLAST id33% Streptomyces venezuelae_jadR2 JadR2 jadomycin生合成遺伝子 --- [PMID: 7592375](1995) jadR2の破壊や置換をすると、wildでjadomycin B産生に必要なストレス処理なしにjadomycin Bを産生できる。jadR2 破壊mutantsをストレス処理すると抗生物質過剰産生。 よって、jadomycin B 生合成遺伝子の発現はjadR2によってnegativeに調節される。 --- [PMID: 20562102](2010) putative GBL receptor homologueであるJadR2のN末はregulatory domain、C末はDNA binding domin. JadR2はjadR1 promoterに結合する。 jadR2破壊mutantではストレス処理なしにjadJ, jadR1発現が見られ、jadR1発現が特に増加。 jadJはJadR1配下にあるので、JadR2はjadomycin産生のpositive regulatorをコードするjadR1のrepressorである。 同じ株で産生されるchloramphenicolとjadomycinの量は相対的。 JadR2はchloramphenicolとjadomycinを結合でき、相互作用はjadR1の抑制解除を導く。 gamma-butyrolactone(GBL)を結合しないGBL receptor homologuesを"pseudo" GBL receptorと命名。 pseudo GBL receptorsは抗生物質シグナルへの結合と応答によ
- ncsC2 (Ncarz_00420, AY117439 68811-67831, -): putative gamma-butyrolactone biosynthesis enzyme. 4.6 biosynthesis of butyrolactone
  PMID 15797213: The neocarzinostatin biosynthetic gene cluster from Streptomyces carzinostaticus ATCC 15944 involving two iterative type I polyketide synthases. (Chem Biol. , 2005) Curator's comment: Neocarzinostatin生合成遺伝子クラスターの報告。 ncsC2: dNDP-hexose dehydratase 相同性より機能付けしている。 alpha,beta-unsaturated-4-ketosugar形成のためにdNDP-hexose 誘導体の2,3-dehydrationを触媒すると推測している。 Related Reference ACC Q9LBV2 NITE Virg_00320 PmId PMID 18034227: Identification by gene deletion analysis of barS2, a gene involved in the biosynthesis of gamma-butyrolactone autoregulator in Streptomyces virginiae. (Arch Microbiol. , 2008) Curator's comment: BLAST id37% Streptomyces virginiae Orf5_orf5 virginiamycin生合成遺伝子。 本論文にてORF名をorf5からbarS2へ変更している。 BarS2はNAD-dependent epimerase/dehydratase familyに属すると予測。 barS2欠損株の解析から、virginiae butanolideの生合成に関与することを示した。 BarS2はdehydration stepを触媒するNAD-dependent dehydrataseとして機能するかもしれないと考察している。 ACC Q934T2 NITE Jado_00020 PmId PMID 12904539: Control of growth, secondary metabolism and sporulation in Streptomyces venezuelae ISP5230 by jadW(1), a member of the afsA family of gamma-butyrolactone regulatory genes. (Microbiology. , 2003) PMID 17653711: Engineering a regulatory region of jadomycin gene cluster to improve jadomycin B production in Streptomyces venezuelae. (Appl Microbiol Biotechnol. , 2007) PMID 25116816: A gamma-butyrolactone-sensing activator/repressor, JadR3, controls a regulatory mini-network for jadomycin biosynthesis. (Mol Microbiol. , 2014) Curator's comment: BLAST id
- ncsR2 (Ncarz_00430, AY117439 69434-68808, -): putative TetR family transcriptional regulator putative gamma-butyrolactone receptor. 4.1 transcriptional regulator
  PMID 15797213: The neocarzinostatin biosynthetic gene cluster from Streptomyces carzinostaticus ATCC 15944 involving two iterative type I polyketide synthases. (Chem Biol. , 2005) Curator's comment: Neocarzinostatin生合成遺伝子クラスターの報告。 ncsR2: γ-Butyrolactone receptor protein このORFの機能解析はされていない。 Related Reference ACC Q6L8I2 PmId Curator's comment: Kitasatospora setae KsbA_ksbA bafilomycin B1生合成遺伝子。 ksbAをクローニングしたあと、大腸菌で発現させ、Crude extract中にbutyrolactone結合活性があることを調べている。 ksbA を変異させると、生育曲線や形態的には野生株と変化がない。しかし、bafilomycinの合成が野生株よりも18h早く始まり、産生量も多くなる。 ksbAをプラスミドで戻すとbafilomycinの産生が抑えられるので、ksbAはbafilomycinのリプレッサーとして機能していると考えられる。 ACC Q60011 NITE Virg_00340 PmId PMID 9371444: Butyrolactone autoregulator receptor protein (BarA) as a transcriptional regulator in Streptomyces virginiae. (J Bacteriol. , 1997) Curator's comment: Streptomyces virginiae Virginiae butanolide receptor_barA virginiamycin生合成遺伝子barAのクローニングと機能解析論文。 barA mutantを作製し、in vivo,in vitroで発現解析など見ている。 BarAはvirginiamycin生合成の初段階で働くprimary transcriptional regulatorであることを示した。 autoregulator であるvirginiae butanolide(VB)が生産されると、VBはBarAに結合しそのDNA結合能を失わせるため、BarAタンパク質は標的遺伝子プロモーター部位から解離し標的遺伝子の転写が開始し、最終的にvirginiamycin生産へとつながる。 S. virginiaeにおいて,autoregulator receptorであるBarAは,負の制御因子として機能していることが明らかとなった。 ACC C1KEU4 PmId Curator's comment: Streptomyces acidiscabies SabR_sabR angucyclinone polyketide WS5995B生合成遺伝子SabRの機能解析 recombinant SabR精製、SabRはsabS上流領域にARE boxを結合出来た。リアルタイムPCRでsabR mutantsにおけるsabSの転写量が野生株の時より多かったことから、sabSの発現はSabRにより抑制された。S. acidiscabi
- ncsR1 (Ncarz_00440, AY117439 69554-70507, +): putative gamma-butyrolactone biosynthesis enzyme putative regulatory protein. 4.6 biosynthesis of butyrolactone
  PMID 15797213: The neocarzinostatin biosynthetic gene cluster from Streptomyces carzinostaticus ATCC 15944 involving two iterative type I polyketide synthases. (Chem Biol. , 2005) Curator's comment: Neocarzinostatin生合成遺伝子クラスターの報告。 ncsR1: γ-Butyrolactone biosynthesis enzyme ncsR1欠損株はneocarzinostatin産生ができないことから、neocarzinostatin生合成に必須だとしている。 Related Reference ACC O24738 NITE Virg_00330 PmId PMID 10792718: Identification of an AfsA homologue (BarX) from Streptomyces virginiae as a pleiotropic regulator controlling autoregulator biosynthesis, virginiamycin biosynthesis and virginiamycin M1 resistance. (Mol Microbiol. , 2000) PMID 19778967: Null mutation analysis of an afsA-family gene, barX, that is involved in biosynthesis of the {gamma}-butyrolactone autoregulator in Streptomyces virginiae. (Microbiology. , 2010) Curator's comment: Streptomyces virginiae BarX_barX [PMID:10792718] virginamycin生合成遺伝子barXの機能解析。 BarX 欠損株は、Virginamycin Mに対してWTよりsensitiveになった。生育や形態的には影響なかったが、Virginamycin M1とVirginamycin Sの生産量は減少した。 また、barZ,orf2,varM,orf5の発現は抑制され、barB,varSの発現は抑制解除された。 BarXはBarAのco-repressorとして機能している可能性が示唆され、protein-proteinの相互作用を通じてBarAのDNA-binding活性を行っていると考察。 [PMID:19778967] barXが属するafsA-family gene機能同定論文。 barXはVB生産のためのregulatory pathwayに関与する。 barX null mutant作製により、BarXはvirginiamycin生産を誘発するために必須であるVBの生合成にpositive roleを行うと推測。 AfsAはBarXの機能を相補できたことから、BarXはS.virginiaeのvirginiae butanolide生合成で働く触媒酵素であることが示唆された。 ACC Q83X19 NITE Lanka_00850* PmId PMID 12791134: The large linear plasmid pSLA2-
- Ncarz_00450 (AY117439 71611-70817, -): hypothetical protein. 5.4 hypothetical protein
  PMID 15797213: The neocarzinostatin biosynthetic gene cluster from Streptomyces carzinostaticus ATCC 15944 involving two iterative type I polyketide synthases. (Chem Biol. , 2005) Curator's comment: Neocarzinostatin生合成遺伝子クラスターの報告。 orf55: Unknown protein このORFについて機能解析されていない。